Organism: Homo sapiens
Source: UniProt location, location

Members (97):
- ADAM11, AMIGO1, APP, ASTN1, ASTN2, ATOH7, AZIN2, C9orf72, CACNA1C, CDK5, CIB1, CNR2, CPLX1, CPLX2, CPNE5, CPNE6, CRMP1, CTNND2, DBNL, DDN, DHX36, DIP2B, DLG2, DMWD, DRP2, ELAVL4, FCHSD1, FLNA, FMR1, FYN, FZD5, G3BP1, GAP43, GLRA1, GLRA3, GRIP1, HDAC6, KCNA1, KCNB1, KCNB2, KCNC2, KCNC3, KCND2, KCNE3, KCNH1, KCNK1, KIF5A, KLHL24, KNDC1, LRIT3
- LRRK2, LUZP1, LYPD6, MYO1D, NDN, NEURL1, NGFR, OLFM1, OPN4, OPRM1, PALS1, PI4K2A, PRPH, PTPRN, PTPRS, RACK1, RCVRN, RGS8, RNF112, ROGDI, RTN4R, RTN4RL1, RTN4RL2, RUFY3, SCN1B, SEMA4F, SEPTIN14, SEPTIN4, SERPINI1, SHTN1, SIRT2, SLC2A3, SLC4A10, SLC8A2, SLC8A3, SMN1, SORCS2, SYAP1, SYNPO, SYT11, TIAM2, TMEM100, TMEM266, TRPM2, TTLL7, UBXN2A, WDFY3

Category: Perikaryon